Glycerol-3-phosphate pathway with structures of intermediates
Structures of a lipin/Pah phosphatidic acid phosphatase in distinct catalytic states reveal a signature motif for substrate recognition. Tereza Vitkovska, et al. J Biol Chem. 2025 Dec;301(12). PMC12657724, F1

Glycerol-3-phosphate pathway with structures of intermediates. Lipin is a magnesium dependent phosphatidic acid phosphatase (PAP) that catalyzes the penultimate step of the glycerol-3-phosphate pathway. This reaction is essential for generation of the primary energy storage molecule in eukaryotes, triacylglycerol, and major membrane phospholipids phosphatidylcholine, phosphatidylethanolamine and phosphatidylserine. Lipin preferentially hydrolyzes PA over other intermediates of this pathway, like lysophosphatidic acid (LPA). Glycerol-3-phosphate is acylated to generate LPA by glycerol phosphate acyltransferase (GPAT). LPA is further acylated to generate phosphatidic acid (PA) by acylglycerol phosphate acyltransferase (AGPAT). Lipin dephosphorylates PA to generate diacylglycerol (DAG). In the final step, diacylglycerol acyltransferase (DGAT), acylates DAG to generate TAG. DAG, diacylglycerol; PA, phosphatidic acid; PAP, phosphatidic acid phosphatase; LPA, lysophosphatidic acid
